Lipid IV(A) biosynthesis in Cellvibrio japonicus (strain Ueda107) (Pseudomonas fluorescens subsp. cellulosa)

Class: Glycolipid biosynthesis

Sub-pathway: lipid IV(A) from (3R)-3-hydroxytetradecanoyl-[acyl-carrier-protein] and UDP-N-acetyl-alpha-D-glucosamine
Step 2 of 6: UDP-3-O-acyl-N-acetylglucosamine deacetylase, gene lpxC (CJA_2921), UniProt B3PCL2, EC 3.5.1.108
  a UDP-3-O-[(3R)-3-hydroxyacyl]-N-acetyl-alpha-D-glucosamine + H2O = a UDP-3-O-[(3R)-3-hydroxyacyl]-alpha-D-glucosamine + acetate [RHEA:67816]
  Cofactors: Zn(2+)
  Function: Catalyzes the hydrolysis of UDP-3-O-myristoyl-N-acetylglucosamine to form UDP-3-O-myristoylglucosamine and acetate, the committed step in lipid A biosynthesis.
  Evidence for the pathway: by sequence model
Step 4 of 6: UDP-2,3-diacylglucosamine hydrolase, gene lpxH (CJA_1995), UniProt B3PHJ5, EC 3.6.1.54
  UDP-2-N,3-O-bis[(3R)-3-hydroxytetradecanoyl]-alpha-D-glucosamine + H2O = 2-N,3-O-bis[(3R)-3-hydroxytetradecanoyl]-alpha-D-glucosaminyl 1-phosphate + UMP + 2 H(+) [RHEA:25213]
  Cofactors: Mn(2+)
  Location: Cell inner membrane; Peripheral membrane protein; Cytoplasmic side
  Function: Hydrolyzes the pyrophosphate bond of UDP-2,3-diacylglucosamine to yield 2,3-diacylglucosamine 1-phosphate (lipid X) and UMP by catalyzing the attack of water at the alpha-P atom. Involved in the biosynthesis of lipid A, a phosphorylated glycolipid that anchors the lipopolysaccharide to the outer membrane of the cell.
  Evidence for the pathway: by sequence model
